E2F4-RBL2 (E2F4-RBL2 (P130))
Signalling relations curated in SPIKE. Organism: Homo sapiens.
E2F repressor complex

Complex with members: E2F4, RBL2